Tripelennamine H1 Antihistamine Smooth Muscle Relaxation Action Pathway (SMP0174897, PW176583)

Organism: Homo sapiens
Category: Metabolite Pathway / Drug Action

Summary
Tripelennamine is a first-generation ethanolamine H1-antihistamine. H1-antihistamines interfere with the agonist action of histamine at the H1 receptor and are administered to attenuate inflammatory process in order to treat conditions such as allergic rhinitis, allergic conjunctivitis, and urticaria. H1-antihistamines act on H1 receptors in T-cells to inhibit the immune response, in blood vessels to constrict dilated blood vessels, and in smooth muscles of lungs and intestines to relax those muscles. H1-antihistamines interfere with the agonist action of histamine at the H1 receptor and are administered to attenuate inflammatory process in order to treat conditions such as allergic rhinitis, allergic conjunctivitis, and urticaria. H1-antihistamines act on H1 receptors in T-cells to inhibit the immune response, in blood vessels to constrict dilated blood vessels, and in smooth muscles of lungs and intestines to relax those muscles. Allergies causes blood vessel dilation which causes swelling (edema) and fluid leakage. Tripelennamine also inhibits the H1 histamine receptor on bronchiole smooth muscle myocytes. This normally activates the Gq signalling cascade which activates phospholipase C which catalyzes the production of Inositol 1,4,5-trisphosphate (IP3) and Diacylglycerol (DAG). Because of the inhibition, IP3 doesn't activate the release of calcium from the sarcoplasmic reticulum, and DAG doesn't activate the release of calcium into the cytosol of the endothelial cell. This causes a low concentration of calcium in the cytosol, and it, therefore, cannot bind to calmodulin.Calcium bound calmodulin is required for the activation of myosin light chain kinase. This prevents the phosphorylation of myosin light chain 3, causing an accumulation of myosin light chain 3. This causes muscle relaxation, opening up the bronchioles in the lungs, making breathing easier.

Proteins
Protein kinase C alpha type (PRKCA, P17252); Myosin light chain kinase, smooth muscle (MYLK, Q15746); Histamine H1 receptor (HRH1, P35367); Voltage-dependent P/Q-type calcium channel subunit alpha-1A (CACNA1A, O00555); Voltage-dependent L-type calcium channel subunit beta-1 (CACNB1, Q02641); Voltage-dependent calcium channel subunit alpha-2/delta-2 (CACNA2D2, Q9NY47); Inositol 1,4,5-trisphosphate receptor type 1 (ITPR1, Q14643); Myosin light chain 3 (MYL3, P08590); Calmodulin-1 (CALM1, P0DP23); Phospholipase; Calmodulin; Kinase

Genes in the diagram
GNAQ, PLCB1, PPP1CB

Compounds and other labels in the diagram
Calcium; diacylglycerol; Histamine; Inhibition; Inositol 1,4,5-trisphosphate; Magnesium; Manganese; Phosphatidylinositol 4,5-bisphosphate; Protein; Tripelennamine

References
PMID 29126136, PMID 17139284, PMID 17016423, PMID 26499181, PMID 6385987, PMID 7925473, PMID 12508121, PMID 3417683, PMID 3357795, PMID 2789520, PMID 11118617, PMID 10760467, PMID 9628581, PMID 10198165, PMID 8575746